B4GALT1: pathway-derived functional interactions
Reactome functional interaction network. Organism: Homo sapiens.

- B4GALT1 acts on [catalysis] ACAN, FMOD, KERA, LUM, NOTCH1, OGN, OMD, PRELP.
- B4GALT1 is acted on by [expression control] HIF1A, SRF.
- B4GALT1 is functionally linked, without direction, to [same complex, shared input] ADAM2, ADAM20, ADAM21, ADAM30, LALBA, OVGP1, ZP1, ZP2, ZP3, ZP4.